5-amino-7-(2-phenylethyl)-2-(2-furyl)pyrazolo(4,3-e)-1,2,4-triazolo(1,5-c)pyrimidine
Cavia porcellus, Comparative Toxicogenomics Database, MeSH C098657

Interactions in context:
- 5-amino-7-(2-phenylethyl)-2-(2-furyl)pyrazolo(4,3-e)-1,2,4-triazolo(1,5-c)pyrimidine binds to and results in decreased activity of ADORA2A protein (PMID 16793905)
